Regulon: rutR regulon
Organism: Escherichia coli K-12 MG1655
Source: CoryneRegNet 7
Regulator gene: b1013, DNA-binding transcriptional regulator RutR

Activated targets (2):
Operon starting at b0032
  - carB (b0033), carbamoyl-phosphate synthetase large subunit: experimental (RegulonDB)
  - carA (b0032), carbamoyl-phosphate synthetase small subunit: site TTGACCATTTGGTCCA, experimental (RegulonDB)

Repressed targets (14):
Operon starting at b1012
  - rutA (b1012), pyrimidine monooxygenase RutA: site TGGACTAAACGGTCAAAA, experimental (RegulonDB)
  - rutD (b1009), putative aminoacrylate hydrolase RutD: experimental (RegulonDB)
  - rutF (b1007), FMN reductase RutF: experimental (RegulonDB)
  - rutE (b1008), putative malonic semialdehyde reductase: experimental (RegulonDB)
  - rutC (b1010), 3-aminoacrylate deaminase: experimental (RegulonDB)
  - rutB (b1011), ureidoacrylate amidohydrolase: experimental (RegulonDB)
  - rutG (b1006), pyrimidine:H(+) symporter: experimental (RegulonDB)
- rutR (b1013), DNA-binding transcriptional regulator RutR: site TTTTGACCGTTTAGTCCA, experimental (RegulonDB)
- fepB (b0592), ferric enterobactin ABC transporter periplasmic binding protein: site ATGACAAATTCGACAA, experimental (RegulonDB)
Operon starting at b3517
  - gadX (b3516), DNA-binding transcriptional dual regulator GadX: site TTGACCACCCAGGTAGTCAA, experimental (RegulonDB)
- pdeR (b1285), cyclic di-GMP phosphodiesterase PdeR: experimental (RegulonDB)
Operon starting at b1649
  - nemR (b1649), DNA-binding transcriptional repressor NemR: site TAGACCGACTGGTCTA, experimental (RegulonDB)
  - nemA (b1650), N-ethylmaleimide reductase: experimental (RegulonDB)
  - gloA (b1651), lactoylglutathione lyase: experimental (RegulonDB)
